Organism: Mus musculus

Ligands in cell-cell communication lists:
Urea: listed by MEBOCOST; metabolite transporter

Receptor: Slc14a2
Protein name: Urea transporter 2